Reaction: UDP-2-acetamido-4-dehydro-2,6-dideoxyglucose <=> UDP-2-acetamido-4-amino-2,4,6-trideoxy-D-galactose
KEGG reaction R13087

## Equation
UDP-2-acetamido-4-dehydro-2,6-dideoxyglucose <=> UDP-2-acetamido-4-amino-2,4,6-trideoxy-D-galactose

## Compounds
  UDP-2-acetamido-4-dehydro-2,6-dideoxyglucose (C04613, C17H25N3O16P2)
  UDP-2-acetamido-4-amino-2,4,6-trideoxy-D-galactose (C22575, C17H28N4O15P2)

## Substrate-product pairs
  UDP-2-acetamido-4-dehydro-2,6-dideoxyglucose / UDP-2-acetamido-4-amino-2,4,6-trideoxy-D-galactose (RC00781)

## Pathways
  Biosynthesis of various nucleotide sugars (map00541)
  Metabolic pathways (map01100)
  Biosynthesis of nucleotide sugars (map01250)

## Modules
  UDP-D-FucNAc4N biosynthesis, UDP-GlcNAc => UDP-D-FucNAc4N (M01037)

## Orthologs
  UDP-4-amino-4-deoxy-L-arabinose-oxoglutarate aminotransferase (wbgX, K26217)

## Comment
  unclear reaction, aminotransferase

## References
  Xu DQ et al. Molecular cloning and characterization of genes for Shigella sonnei form I O polysaccharide: proposed biosynthetic pathway and stable expression in a live salmonella vaccine vector. Infect Immun 70:4414-23 (2002) PMID:12117952
